TypeIISomaPassiveCableFig1.ode (SBML model, repository matthiaskoenig/sbmlutils)

XPP model
This model was converted from XPP ode format to SBML using sbmlutils-0.1.5a6.
# Soma is Hodgkin-Huxley p Ek=-77,Ena=50, El=-54.4 p gl=.3,gkdr=36,gna=120 p i=11 p C=1.
p amphi=.1,amhalf=-40,amwidth=10 p bmphi=4,bmhalf=-65,bmwidth=18 p ahphi=0.07,ahhalf=-65,ahwidth=20 p bhphi=1,bhhalf=-35,bhwidth=10 p anphi=.01,anhalf=-55,anwidth=10 p bnphi=.125,bnhalf=-65,bnwidth=80
# functions am(v)=amphi*(v-amhalf)/(1-exp(-(v-amhalf)/amwidth)) bm(v)=bmphi*exp(-(v-bmhalf)/bmwidth) ah(v)=ahphi*exp(-(v-ahhalf)/ahwidth) bh(v)=bhphi/(1+exp(-(v-bhhalf)/bhwidth)) an(v)=anphi*(v-anhalf)/(1-exp(-(v-anhalf)/anwidth)) bn(v)=bnphi*exp(-(v-bnhalf)/bnwidth)
#currents ina(v,m,h)=gna*m^3*h*(v-Ena) ikdr(v,n)=gkdr*n^4*(v-Ek) il(v)=gl*(v-El)
#diff. equ.
v'=(i-(ina(v,m,h)+ikdr(v,n)+il(v))+p0*pulse(t-taup)+eps*(u1-v)/dx)/C m'=am(v)*(1-m)-bm(v)*m n'=an(v)*(1-n)-bn(v)*n h'=ah(v)*(1-h)-bh(v)*h
## synapse parameter taur=1,taud=3,thresh=-30 x'=(-x+.5*(1+tanh((v-thresh)/3.0)))/taur y'=(-y+x)/taud init x=.001, y=.001
Ild(V)=V-El
# cable equation
u1'=((lambda/dx)^2*(u2-2*u1+v)-Ild(u1))/tau+p1*pulse(t-taup) u[2..50]'= ((lambda/dx)^2*(u[j+1]-2*u[j]+u[j-1])-Ild(u[j]))/tau +p[j]*pulse(t-taup) u51=(c1+b1*u50/dx)/(a1+b1/dx)
par lambda=1,tau=10,dx=.1,c1=0,a1=0,b1=1,c0=0,a0=0,b0=1,eps=.025
pulse(t)=heav(t)*heav(sigma-t) par sigma=.05 par t0=14.45 aux prc=t0-t taup'=0
p p[0..50]=0
@ total=300,xlo=0,xhi=300,ylo=-100,yhi=60,dt=0.05,bounds=10000000
d
This file has been produced by sbmlutils.
Copyright © 2017 Matthias Koenig
Redistribution and use of any part of this model, with or without modification, are permitted provided that the following conditions are met:
Redistributions of this SBML file must retain the above copyright notice, this list of conditions and the following disclaimer.
Redistributions in a different form must reproduce the above copyright notice, this list of conditions and the following disclaimer in the documentation and/or other materials provided with the distribution.


Rules and equations
- d(v)/dt = (i - (ina(v, m, h) + ikdr(v, n) + il(v)) + p0 * pulse(t - taup) + eps * (u1 - v) / dx) / C
- d(m)/dt = am(v) * (1 - m) - bm(v) * m
- d(n)/dt = an(v) * (1 - n) - bn(v) * n
- d(h)/dt = ah(v) * (1 - h) - bh(v) * h
- d(x)/dt = (-x + 0.5 * (1 + tanh((v - thresh) / 3))) / taur
- d(y)/dt = (-y + x) / taud
- d(u1)/dt = ((lambda / dx)^2 * (u2 - 2 * u1 + v) - Ild(u1)) / tau + p1 * pulse(t - taup)
- d(taup)/dt = 0
- (variable not named in the file) = amphi * (v - amhalf) / (1 - exp((-(v - amhalf)) / amwidth))
- (variable not named in the file) = bmphi * exp((-(v - bmhalf)) / bmwidth)
- (variable not named in the file) = ahphi * exp((-(v - ahhalf)) / ahwidth)
- (variable not named in the file) = bhphi / (1 + exp((-(v - bhhalf)) / bhwidth))
- (variable not named in the file) = anphi * (v - anhalf) / (1 - exp((-(v - anhalf)) / anwidth))
- (variable not named in the file) = bnphi * exp((-(v - bnhalf)) / bnwidth)
- (variable not named in the file) = gna * m^3 * h * (v - Ena)
- (variable not named in the file) = gkdr * n^4 * (v - Ek)
- (variable not named in the file) = gl * (v - El)
- (variable not named in the file) = V - El
- u51 = (c1 + b1 * u50 / dx) / (a1 + b1 / dx)
- (variable not named in the file) = heav(t) * heav(sigma - t)
- prc = t0 - t

Functions
- max(x, y) = {x if x > y; otherwise y}
- min(x, y) = {x if x < y; otherwise y}
- heav(x) = {0 if x < 0; 1 if x > 0}

Parameters
Ek = -77; Ena = 50; El = -54.4; gl = 0.3; gkdr = 36; gna = 120; i = 11; C = 1; amphi = 0.1; amhalf = -40; amwidth = 10; bmphi = 4
bmhalf = -65; bmwidth = 18; ahphi = 0.07; ahhalf = -65; ahwidth = 20; bhphi = 1; bhhalf = -35; bhwidth = 10; anphi = 0.01; anhalf = -55; anwidth = 10; bnphi = 0.125
bnhalf = -65; bnwidth = 80; taur = 1; taud = 3; thresh = -30; x = 0.001; y = 0.001; lambda = 1; tau = 10; dx = 0.1; c1 = 0; a1 = 0
b1 = 1; c0 = 0; a0 = 0; b0 = 1; eps = 0.025; sigma = 0.05; t0 = 14.45; v; m; n; h; u1
taup